Caption: Differentially expressed genes mapped on the proposed metabolic pathways of A. kawachii. The pathway was constructed based on the metabolic model of A. niger and A. nidulans (, , ). The glyoxylate shunt was placed in the mitochondria. Bold and dotted arrows indicate downregulated and upregulated reactions due to laeA disruption, respectively. Numbers (1 to 15) next to the arrows correspond to the numbering of locus tags in . Abbreviations: CoA, coenzyme A; DHA, dihydroxyacetone; DHAP, dihydroxyacetone phosphate; FAD, flavin adenine dinucleotide; Gln, glutamine; TP, transporter.
Paper: LaeA Controls Citric Acid Production through Regulation of the Citrate Exporter-Encoding cexA Gene in Aspergillus luchuensis mut. kawachii. Chihiro Kadooka, et al. Appl Environ Microbiol. 2020 Mar;86(5):e01950-19. PMC7028977, F5
Pathway figure: Differentially expressed genes mapped on the proposed metabolic pathways of A
